# References for The Squaramide-based Anionophore (SbA) Family (TC 1.D.197)

Picci, G., I. Carreira-Barral, D. Alonso-Carrillo, C. Busonera, J. Milia, R. Quesada, and C. Caltagirone. (2022). The role of indolyl substituents in squaramide-based anionophores. Org Biomol Chem 20: 7981-7986.